Organism: Homo sapiens
Source: PhosphoSitePlus regulatory sites

Modified sites with a known effect (1):
- Y108 phosphorylation: TIRMKLEyEKCERSC | domain zf-C4 | function: molecular association, regulation | process: carcinogenesis, induced; cell growth, induced; autophagy, inhibited | protein binding: LC3B (induced) | PMID 32439863

Protein: PPARD (peroxisome proliferator activated receptor delta)
Protein type: DNA-binding; Nuclear receptor
UniProt: Q03181
